BioModels MODEL9070467164: Bhalla2002_mkp1_feedback_effects (part 2 of 2)

Publication: PMID 12169734

41. PKC_minus_active_slash_PKC_minus_act_minus_raf_2: PKC_minus_active_slash_PKC_minus_act_minus_raf_slash_PKC_minus_act_minus_raf_cplx [geometry] => MAPK_slash_craf_minus_1_star_ [geometry] + PKC_minus_active [geometry]
   rate = k3 * PKC_minus_active_slash_PKC_minus_act_minus_raf_slash_PKC_minus_act_minus_raf_cplx
   with k3 = 4e-12 litre second^-1
42. PKC_minus_active_slash_PKC_minus_inact_minus_GAP_1: Ras_slash_GAP [geometry] + PKC_minus_active [geometry] <=> PKC_minus_active_slash_PKC_minus_inact_minus_GAP_slash_PKC_minus_inact_minus_GAP_cplx [geometry]
   rate = k1 * Ras_slash_GAP * PKC_minus_active - k2 * PKC_minus_active_slash_PKC_minus_inact_minus_GAP_slash_PKC_minus_inact_minus_GAP_cplx
   with k1 = 1.875e-12 litre^2 10^-6 mole^-1 second^-1, k2 = 1e-10 litre second^-1
   Rate consts are PKC generic rates. This reaction inactivates GAP. The reaction is from the Boguski and McCormick 1993 review in Nature 366:643-654 The phosphorylation Vmax is 6x higher to account for balance of GDP-Ras:GDP-Ras.
43. PKC_minus_active_slash_PKC_minus_inact_minus_GAP_2: PKC_minus_active_slash_PKC_minus_inact_minus_GAP_slash_PKC_minus_inact_minus_GAP_cplx [geometry] => Ras_slash_GAP_star_ [geometry] + PKC_minus_active [geometry]
   rate = k3 * PKC_minus_active_slash_PKC_minus_inact_minus_GAP_slash_PKC_minus_inact_minus_GAP_cplx
   with k3 = 2.5e-11 litre second^-1
44. PKC_minus_active_slash_PKC_minus_act_minus_GEF_1: Ras_slash_inact_minus_GEF [geometry] + PKC_minus_active [geometry] <=> PKC_minus_active_slash_PKC_minus_act_minus_GEF_slash_PKC_minus_act_minus_GEF_cplx [geometry]
   rate = k1 * Ras_slash_inact_minus_GEF * PKC_minus_active - k2 * PKC_minus_active_slash_PKC_minus_act_minus_GEF_slash_PKC_minus_act_minus_GEF_cplx
   with k1 = 3e-13 litre^2 10^-6 mole^-1 second^-1, k2 = 1.6e-11 litre second^-1
   Rate constants are generic PKC rates. See Chen SJ, Klann E, Gower MC, Powell CM, Sessoms JS, Sweatt JD. (1993) Biochemistry 32(4):1032-9. This reaction activates GEF. Gives >= 2X stim of ras, and a 2X stim of MAPK over amount from direct phosph of c-raf. Note that it is a push-pull reaction, and also get effect through phosph and inact of GAPs.
45. PKC_minus_active_slash_PKC_minus_act_minus_GEF_2: PKC_minus_active_slash_PKC_minus_act_minus_GEF_slash_PKC_minus_act_minus_GEF_cplx [geometry] => Ras_slash_GEF_star_ [geometry] + PKC_minus_active [geometry]
   rate = k3 * PKC_minus_active_slash_PKC_minus_act_minus_GEF_slash_PKC_minus_act_minus_GEF_cplx
   with k3 = 4e-12 litre second^-1
46. MAPK_slash_MAPKK_star__slash_MAPKKtyr_1: MAPK_slash_MAPK [geometry] + MAPK_slash_MAPKK_star_ [geometry] <=> MAPK_slash_MAPKK_star__slash_MAPKKtyr_slash_MAPKKtyr_cplx [geometry]
   rate = k1 * MAPK_slash_MAPK * MAPK_slash_MAPKK_star_ - k2 * MAPK_slash_MAPKK_star__slash_MAPKKtyr_slash_MAPKKtyr_cplx
   with k1 = 1.62e-11 litre^2 10^-6 mole^-1 second^-1, k2 = 6e-13 litre second^-1
   The actual MAPKK is 2 forms from Seger et al JBC 267:20 14373(1992) Vmax = 150nmol/min/mg From Haystead et al FEBS 306(1):17-22 we get Km=46.6nM for at least one of the phosphs. Putting these together: k3=0.15/sec, ratio of 4 to get k2=0.6. k1=0.75/46.6nM=2.7e-5 In terms of Michaelis-Menten rates, Km = 0.046, Vmax = 0.15, ratio = 4.
47. MAPK_slash_MAPKK_star__slash_MAPKKtyr_2: MAPK_slash_MAPKK_star__slash_MAPKKtyr_slash_MAPKKtyr_cplx [geometry] => MAPK_slash_MAPK_minus_tyr [geometry] + MAPK_slash_MAPKK_star_ [geometry]
   rate = k3 * MAPK_slash_MAPKK_star__slash_MAPKKtyr_slash_MAPKKtyr_cplx
   with k3 = 1.5e-13 litre second^-1
48. MAPK_slash_MAPKK_star__slash_MAPKKthr_1: MAPK_slash_MAPK_minus_tyr [geometry] + MAPK_slash_MAPKK_star_ [geometry] <=> MAPK_slash_MAPKK_star__slash_MAPKKthr_slash_MAPKKthr_cplx [geometry]
   rate = k1 * MAPK_slash_MAPK_minus_tyr * MAPK_slash_MAPKK_star_ - k2 * MAPK_slash_MAPKK_star__slash_MAPKKthr_slash_MAPKKthr_cplx
   with k1 = 1.62e-11 litre^2 10^-6 mole^-1 second^-1, k2 = 6e-13 litre second^-1
   Rate consts same as for MAPKKtyr.
49. MAPK_slash_MAPKK_star__slash_MAPKKthr_2: MAPK_slash_MAPKK_star__slash_MAPKKthr_slash_MAPKKthr_cplx [geometry] => MAPK_star_ [geometry] + MAPK_slash_MAPKK_star_ [geometry]
   rate = k3 * MAPK_slash_MAPKK_star__slash_MAPKKthr_slash_MAPKKthr_cplx
   with k3 = 1.5e-13 litre second^-1
50. MAPK_slash_RGR_slash_RGR_dot_1_1: MAPK_slash_MAPKK [geometry] + MAPK_slash_RGR [geometry] <=> MAPK_slash_RGR_slash_RGR_dot_1_slash_RGR_dot_1_cplx [geometry]
   rate = k1 * MAPK_slash_MAPKK * MAPK_slash_RGR - k2 * MAPK_slash_RGR_slash_RGR_dot_1_slash_RGR_dot_1_cplx
   with k1 = 3.3e-12 litre^2 10^-6 mole^-1 second^-1, k2 = 4.2e-13 litre second^-1
   Kinetics are the same as for the craf-1* activity, ie., k1=5.5e-6, k2=.42, k3 =0.105 These are based on Force et al PNAS USA 91 1270-1274 1994.
51. MAPK_slash_RGR_slash_RGR_dot_1_2: MAPK_slash_RGR_slash_RGR_dot_1_slash_RGR_dot_1_cplx [geometry] => MAPK_slash_MAPKK_minus_ser [geometry] + MAPK_slash_RGR [geometry]
   rate = k3 * MAPK_slash_RGR_slash_RGR_dot_1_slash_RGR_dot_1_cplx
   with k3 = 1.05e-13 litre second^-1
52. MAPK_slash_RGR_slash_RGR_dot_2_1: MAPK_slash_MAPKK_minus_ser [geometry] + MAPK_slash_RGR [geometry] <=> MAPK_slash_RGR_slash_RGR_dot_2_slash_RGR_dot_2_cplx [geometry]
   rate = k1 * MAPK_slash_MAPKK_minus_ser * MAPK_slash_RGR - k2 * MAPK_slash_RGR_slash_RGR_dot_2_slash_RGR_dot_2_cplx
   with k1 = 3.3e-12 litre^2 10^-6 mole^-1 second^-1, k2 = 4.2e-13 litre second^-1
   Same kinetics as other c-raf activated forms. See Force et al PNAS 91 1270-1274 1994. k1 = 5.5e-6, k2 = .42, k3 = 0.105
53. MAPK_slash_RGR_slash_RGR_dot_2_2: MAPK_slash_RGR_slash_RGR_dot_2_slash_RGR_dot_2_cplx [geometry] => MAPK_slash_MAPKK_star_ [geometry] + MAPK_slash_RGR [geometry]
   rate = k3 * MAPK_slash_RGR_slash_RGR_dot_2_slash_RGR_dot_2_cplx
   with k3 = 1.05e-13 litre second^-1
54. MAPK_slash_MKP_minus_1_star__star__slash_MKP1_star__minus_tyr_minus_deph: MAPK_slash_MAPK_minus_tyr [geometry] => MAPK_slash_MAPK [geometry]
   modifier: MAPK_slash_MKP_minus_1_star__star_ [geometry] (raises the rate)
   rate = kcat * MAPK_slash_MKP_minus_1_star__star_ * MAPK_slash_MAPK_minus_tyr / (Km + MAPK_slash_MAPK_minus_tyr)
   with kcat = 1e-12 litre second^-1, Km = 0.0666667 litre^-1 10^-6 mole
   3 Feb 2000. Same rates as MKP-1.
55. MAPK_slash_MKP_minus_1_star__star__slash_MKP1_star__minus_thr_minus_deph: MAPK_star_ [geometry] => MAPK_slash_MAPK_minus_tyr [geometry]
   modifier: MAPK_slash_MKP_minus_1_star__star_ [geometry] (raises the rate)
   rate = kcat * MAPK_slash_MKP_minus_1_star__star_ * MAPK_star_ / (Km + MAPK_star_)
   with kcat = 1e-12 litre second^-1, Km = 0.0666667 litre^-1 10^-6 mole
   3 Feb 2000. Same rates as MKP1
56. MAPK_slash_nuc_MAPK_star__slash_act_transcription_1: MAPK_slash_Nucleotides [geometry_sbo_1_sbc_] + MAPK_slash_nuc_MAPK_star_ [geometry_sbo_1_sbc_] <=> MAPK_slash_nuc_MAPK_star__slash_act_transcription_slash_act_transcription_cplx [geometry_sbo_1_sbc_]
   rate = k1 * MAPK_slash_Nucleotides * MAPK_slash_nuc_MAPK_star_ - k2 * MAPK_slash_nuc_MAPK_star__slash_act_transcription_slash_act_transcription_cplx
   with k1 = 1.99999e-16 litre^2 10^-6 mole^-1 second^-1, k2 = 6.4e-16 litre second^-1
   This is a \'black box\' representation of a lot of steps. Constraint provided by determining rate of formation of MKP-1.
57. MAPK_slash_nuc_MAPK_star__slash_act_transcription_2: MAPK_slash_nuc_MAPK_star__slash_act_transcription_slash_act_transcription_cplx [geometry_sbo_1_sbc_] => MAPK_slash_MKP1_minus_RNA [geometry_sbo_1_sbc_] + MAPK_slash_nuc_MAPK_star_ [geometry_sbo_1_sbc_]
   rate = k3 * MAPK_slash_nuc_MAPK_star__slash_act_transcription_slash_act_transcription_cplx
   with k3 = 1.6e-16 litre second^-1
58. MAPK_slash_Raf_star__minus_GTP_minus_Ras_slash_Raf_star__minus_GTP_minus_Ras_dot_1_1: MAPK_slash_MAPKK [geometry] + MAPK_slash_Raf_star__minus_GTP_minus_Ras [geometry] <=> MAPK_slash_Raf_star__minus_GTP_minus_Ras_slash_Raf_star__minus_GTP_minus_Ras_dot_1_slash_Raf_star__minus_GTP_minus_Ras_dot_1_cplx [geometry]
   rate = k1 * MAPK_slash_MAPKK * MAPK_slash_Raf_star__minus_GTP_minus_Ras - k2 * MAPK_slash_Raf_star__minus_GTP_minus_Ras_slash_Raf_star__minus_GTP_minus_Ras_dot_1_slash_Raf_star__minus_GTP_minus_Ras_dot_1_cplx
   with k1 = 3.3e-12 litre^2 10^-6 mole^-1 second^-1, k2 = 4.2e-13 litre second^-1
   Kinetics are the same as for the craf-1* activity, ie., k1=1.1e-6, k2=.42, k3 =0.105 These are based on Force et al PNAS USA 91 1270-1274 1994. They report Km for MAPKK of 0.8 uM. and a Vmax of ~500 fm/min/ug. These parms cannot reach the observed 4X stimulation of MAPK. So we increase the affinity, ie, raise k1 5x to 5.5e-6 which is equivalent to 5-fold reduction in Km to about 0.16. This is, of course, dependent on the amount of MAPKK present.
59. MAPK_slash_Raf_star__minus_GTP_minus_Ras_slash_Raf_star__minus_GTP_minus_Ras_dot_1_2: MAPK_slash_Raf_star__minus_GTP_minus_Ras_slash_Raf_star__minus_GTP_minus_Ras_dot_1_slash_Raf_star__minus_GTP_minus_Ras_dot_1_cplx [geometry] => MAPK_slash_MAPKK_minus_ser [geometry] + MAPK_slash_Raf_star__minus_GTP_minus_Ras [geometry]
   rate = k3 * MAPK_slash_Raf_star__minus_GTP_minus_Ras_slash_Raf_star__minus_GTP_minus_Ras_dot_1_slash_Raf_star__minus_GTP_minus_Ras_dot_1_cplx
   with k3 = 1.05e-13 litre second^-1
60. MAPK_slash_Raf_star__minus_GTP_minus_Ras_slash_Raf_star__minus_GTP_minus_Ras_dot_2_1: MAPK_slash_MAPKK_minus_ser [geometry] + MAPK_slash_Raf_star__minus_GTP_minus_Ras [geometry] <=> MAPK_slash_Raf_star__minus_GTP_minus_Ras_slash_Raf_star__minus_GTP_minus_Ras_dot_2_slash_Raf_star__minus_GTP_minus_Ras_dot_2_cplx [geometry]
   rate = k1 * MAPK_slash_MAPKK_minus_ser * MAPK_slash_Raf_star__minus_GTP_minus_Ras - k2 * MAPK_slash_Raf_star__minus_GTP_minus_Ras_slash_Raf_star__minus_GTP_minus_Ras_dot_2_slash_Raf_star__minus_GTP_minus_Ras_dot_2_cplx
   with k1 = 3.3e-12 litre^2 10^-6 mole^-1 second^-1, k2 = 4.2e-13 litre second^-1
   Same kinetics as other c-raf activated forms. See Force et al PNAS 91 1270-1274 1994.
61. MAPK_slash_Raf_star__minus_GTP_minus_Ras_slash_Raf_star__minus_GTP_minus_Ras_dot_2_2: MAPK_slash_Raf_star__minus_GTP_minus_Ras_slash_Raf_star__minus_GTP_minus_Ras_dot_2_slash_Raf_star__minus_GTP_minus_Ras_dot_2_cplx [geometry] => MAPK_slash_MAPKK_star_ [geometry] + MAPK_slash_Raf_star__minus_GTP_minus_Ras [geometry]
   rate = k3 * MAPK_slash_Raf_star__minus_GTP_minus_Ras_slash_Raf_star__minus_GTP_minus_Ras_dot_2_slash_Raf_star__minus_GTP_minus_Ras_dot_2_cplx
   with k3 = 1.05e-13 litre second^-1
62. MAPK_star__slash_MAPK_star__minus_feedback_1: MAPK_slash_craf_minus_1_star_ [geometry] + MAPK_star_ [geometry] <=> MAPK_star__slash_MAPK_star__minus_feedback_slash_MAPK_star__minus_feedback_cplx [geometry]
   rate = k1 * MAPK_slash_craf_minus_1_star_ * MAPK_star_ - k2 * MAPK_star__slash_MAPK_star__minus_feedback_slash_MAPK_star__minus_feedback_cplx
   with k1 = 1.95e-12 litre^2 10^-6 mole^-1 second^-1, k2 = 4e-11 litre second^-1
   Ueki et al JBC 269(22):15756-15761 show the presence of this step, but not the rate consts, which are derived from Sanghera et al JBC 265(1):52-57, 1990, see the deriv in the MAPK* notes.
63. MAPK_star__slash_MAPK_star__minus_feedback_2: MAPK_star__slash_MAPK_star__minus_feedback_slash_MAPK_star__minus_feedback_cplx [geometry] => MAPK_slash_craf_minus_1_star__star_ [geometry] + MAPK_star_ [geometry]
   rate = k3 * MAPK_star__slash_MAPK_star__minus_feedback_slash_MAPK_star__minus_feedback_cplx
   with k3 = 1e-11 litre second^-1
64. MAPK_star__slash_MAPK_star__1: PLA2_slash_PLA2_minus_cytosolic [geometry] + MAPK_star_ [geometry] <=> MAPK_star__slash_MAPK_star__slash_MAPK_star__cplx [geometry]
   rate = k1 * PLA2_slash_PLA2_minus_cytosolic * MAPK_star_ - k2 * MAPK_star__slash_MAPK_star__slash_MAPK_star__cplx
   with k1 = 3.9e-12 litre^2 10^-6 mole^-1 second^-1, k2 = 8e-11 litre second^-1
   Km = 25uM @ 50 uM ATP and 1mg/ml MBP (huge XS of substrate) Vmax = 4124 pmol/min/ml at a conc of 125 pmol/ml of enz. Numbers are from Sanghera et al JBC 265 pp 52 , 1990. From Nemenoff et al 1993 JBC 268(3):1960-1964 - using Sanghera\'s 1e-4 ratio of MAPK to protein, we get k3 = 7/sec from 1000 pmol/min/mg total protein in fig 5 I take the Vmax to be higher for PLA2 given the fold activation of PLA2 by MAPK. This is actually a balance term between MAPK and the dephosphorylation step.
65. MAPK_star__slash_MAPK_star__2: MAPK_star__slash_MAPK_star__slash_MAPK_star__cplx [geometry] => PLA2_slash_PLA2_star_ [geometry] + MAPK_star_ [geometry]
   rate = k3 * MAPK_star__slash_MAPK_star__slash_MAPK_star__cplx
   with k3 = 2e-11 litre second^-1
66. MAPK_star__slash_MKP_minus_1_minus_phosph_1: MKP_minus_1 [geometry] + MAPK_star_ [geometry] <=> MAPK_star__slash_MKP_minus_1_minus_phosph_slash_MKP_minus_1_minus_phosph_cplx [geometry]
   rate = k1 * MKP_minus_1 * MAPK_star_ - k2 * MAPK_star__slash_MKP_minus_1_minus_phosph_slash_MKP_minus_1_minus_phosph_cplx
   with k1 = 1.95e-13 litre^2 10^-6 mole^-1 second^-1, k2 = 4e-12 litre second^-1
   3 Feb 2000. See Brondello et al Science 286:2514 1999. Rates assumed standard MAPK rates based on Sanghera et al JBC 265(1):53-57 1990. The Vmax is scaled down 10 fold to match the time-course of phosph by MAPK, from the Brondello paper.
67. MAPK_star__slash_MKP_minus_1_minus_phosph_2: MAPK_star__slash_MKP_minus_1_minus_phosph_slash_MKP_minus_1_minus_phosph_cplx [geometry] => MAPK_slash_MKP_minus_1_minus_ser359_star_ [geometry] + MAPK_star_ [geometry]
   rate = k3 * MAPK_star__slash_MKP_minus_1_minus_phosph_slash_MKP_minus_1_minus_phosph_cplx
   with k3 = 1e-12 litre second^-1
68. MAPK_star__slash_MKP_minus_1_minus_phosph2_1: MAPK_slash_MKP_minus_1_minus_ser359_star_ [geometry] + MAPK_star_ [geometry] <=> MAPK_star__slash_MKP_minus_1_minus_phosph2_slash_MKP_minus_1_minus_phosph2_cplx [geometry]
   rate = k1 * MAPK_slash_MKP_minus_1_minus_ser359_star_ * MAPK_star_ - k2 * MAPK_star__slash_MKP_minus_1_minus_phosph2_slash_MKP_minus_1_minus_phosph2_cplx
   with k1 = 1.95e-13 litre^2 10^-6 mole^-1 second^-1, k2 = 4e-12 litre second^-1
   3 Feb 2000. See Brondello et al Science 286:2514 1999. Rates assumed standard MAPK rates based on Sanghera et al JBC 265(1):53-57 1990. The Vmax is scaled down by 10 fold to match the time-courses from the Brondello experiment.
69. MAPK_star__slash_MKP_minus_1_minus_phosph2_2: MAPK_star__slash_MKP_minus_1_minus_phosph2_slash_MKP_minus_1_minus_phosph2_cplx [geometry] => MAPK_slash_MKP_minus_1_star__star_ [geometry] + MAPK_star_ [geometry]
   rate = k3 * MAPK_star__slash_MKP_minus_1_minus_phosph2_slash_MKP_minus_1_minus_phosph2_cplx
   with k3 = 1e-12 litre second^-1
70. MKP_minus_1_slash_MKP1_minus_tyr_minus_deph: MAPK_slash_MAPK_minus_tyr [geometry] => MAPK_slash_MAPK [geometry]
   modifier: MKP_minus_1 [geometry] (raises the rate)
   rate = kcat * MKP_minus_1 * MAPK_slash_MAPK_minus_tyr / (Km + MAPK_slash_MAPK_minus_tyr)
   with kcat = 1e-12 litre second^-1, Km = 0.0666667 litre^-1 10^-6 mole
   The original kinetics from Bhalla and Iyengar Science 1999 have now been modified to obey the k2 = 4 * k3 rule, while keeping kcat and Km fixed. The main constraining data point is the time course of MAPK dephosphorylation, which this model satisfies. See Charles et al 1993 PNAS 90:5292-5296 and Charles et al Oncogene 7:187-190 Effective Km : 67 nM kcat = 1.43 umol/min/mg
71. MKP_minus_1_slash_MKP1_minus_thr_minus_deph: MAPK_star_ [geometry] => MAPK_slash_MAPK_minus_tyr [geometry]
   modifier: MKP_minus_1 [geometry] (raises the rate)
   rate = kcat * MKP_minus_1 * MAPK_star_ / (Km + MAPK_star_)
   with kcat = 1e-12 litre second^-1, Km = 0.0666667 litre^-1 10^-6 mole
   See MKP1-tyr-deph
72. PPhosphatase2A_slash_craf_minus_deph_1: MAPK_slash_craf_minus_1_star_ [geometry] + PPhosphatase2A [geometry] <=> PPhosphatase2A_slash_craf_minus_deph_slash_craf_minus_deph_cplx [geometry]
   rate = k1 * MAPK_slash_craf_minus_1_star_ * PPhosphatase2A - k2 * PPhosphatase2A_slash_craf_minus_deph_slash_craf_minus_deph_cplx
   with k1 = 1.98e-12 litre^2 10^-6 mole^-1 second^-1, k2 = 2.5e-11 litre second^-1
   See parent PPhosphatase2A for parms
73. PPhosphatase2A_slash_craf_minus_deph_2: PPhosphatase2A_slash_craf_minus_deph_slash_craf_minus_deph_cplx [geometry] => MAPK_slash_craf_minus_1 [geometry] + PPhosphatase2A [geometry]
   rate = k3 * PPhosphatase2A_slash_craf_minus_deph_slash_craf_minus_deph_cplx
   with k3 = 6e-12 litre second^-1
74. PPhosphatase2A_slash_MAPKK_minus_deph_1: MAPK_slash_MAPKK_star_ [geometry] + PPhosphatase2A [geometry] <=> PPhosphatase2A_slash_MAPKK_minus_deph_slash_MAPKK_minus_deph_cplx [geometry]
   rate = k1 * MAPK_slash_MAPKK_star_ * PPhosphatase2A - k2 * PPhosphatase2A_slash_MAPKK_minus_deph_slash_MAPKK_minus_deph_cplx
   with k1 = 1.98e-12 litre^2 10^-6 mole^-1 second^-1, k2 = 2.5e-11 litre second^-1
   See: Kyriakis et al Nature 358 pp 417-421 1992 Ahn et al Curr Op Cell Biol 4:992-999 1992 for this pathway. See parent PPhosphatase2A for parms.
75. PPhosphatase2A_slash_MAPKK_minus_deph_2: PPhosphatase2A_slash_MAPKK_minus_deph_slash_MAPKK_minus_deph_cplx [geometry] => MAPK_slash_MAPKK_minus_ser [geometry] + PPhosphatase2A [geometry]
   rate = k3 * PPhosphatase2A_slash_MAPKK_minus_deph_slash_MAPKK_minus_deph_cplx
   with k3 = 6e-12 litre second^-1
76. PPhosphatase2A_slash_MAPKK_minus_deph_minus_ser_1: MAPK_slash_MAPKK_minus_ser [geometry] + PPhosphatase2A [geometry] <=> PPhosphatase2A_slash_MAPKK_minus_deph_minus_ser_slash_MAPKK_minus_deph_minus_ser_cplx [geometry]
   rate = k1 * MAPK_slash_MAPKK_minus_ser * PPhosphatase2A - k2 * PPhosphatase2A_slash_MAPKK_minus_deph_minus_ser_slash_MAPKK_minus_deph_minus_ser_cplx
   with k1 = 1.98e-12 litre^2 10^-6 mole^-1 second^-1, k2 = 2.5e-11 litre second^-1
   See parent PPhostphatase2A description for rate details
77. PPhosphatase2A_slash_MAPKK_minus_deph_minus_ser_2: PPhosphatase2A_slash_MAPKK_minus_deph_minus_ser_slash_MAPKK_minus_deph_minus_ser_cplx [geometry] => MAPK_slash_MAPKK [geometry] + PPhosphatase2A [geometry]
   rate = k3 * PPhosphatase2A_slash_MAPKK_minus_deph_minus_ser_slash_MAPKK_minus_deph_minus_ser_cplx
   with k3 = 6e-12 litre second^-1
78. PPhosphatase2A_slash_craf_star__star__minus_deph_1: MAPK_slash_craf_minus_1_star__star_ [geometry] + PPhosphatase2A [geometry] <=> PPhosphatase2A_slash_craf_star__star__minus_deph_slash_craf_star__star__minus_deph_cplx [geometry]
   rate = k1 * MAPK_slash_craf_minus_1_star__star_ * PPhosphatase2A - k2 * PPhosphatase2A_slash_craf_star__star__minus_deph_slash_craf_star__star__minus_deph_cplx
   with k1 = 1.98e-12 litre^2 10^-6 mole^-1 second^-1, k2 = 2.5e-11 litre second^-1
   Ueki et al JBC 269(22) pp 15756-15761 1994 show hyperphosphorylation of craf, so this is there to dephosphorylate it. Identity of phosphatase is assumed to be PP2A.
79. PPhosphatase2A_slash_craf_star__star__minus_deph_2: PPhosphatase2A_slash_craf_star__star__minus_deph_slash_craf_star__star__minus_deph_cplx [geometry] => MAPK_slash_craf_minus_1_star_ [geometry] + PPhosphatase2A [geometry]
   rate = k3 * PPhosphatase2A_slash_craf_star__star__minus_deph_slash_craf_star__star__minus_deph_cplx
   with k3 = 6e-12 litre second^-1
80. PLA2_slash_PLA2_minus_Ca_star__slash_kenz_1: PLA2_slash_APC [geometry] + PLA2_slash_PLA2_minus_Ca_star_ [geometry] <=> PLA2_slash_PLA2_minus_Ca_star__slash_kenz_slash_kenz_cplx [geometry]
   rate = k1 * PLA2_slash_APC * PLA2_slash_PLA2_minus_Ca_star_ - k2 * PLA2_slash_PLA2_minus_Ca_star__slash_kenz_slash_kenz_cplx
   with k1 = 1.35e-12 litre^2 10^-6 mole^-1 second^-1, k2 = 2.16e-11 litre second^-1
   Based on Leslie and Channon 1990 BBA 1045:261, in relation to the other PLA2 inputs (not including MAPK). Ca alone is rather a weak input.
81. PLA2_slash_PLA2_minus_Ca_star__slash_kenz_2: PLA2_slash_PLA2_minus_Ca_star__slash_kenz_slash_kenz_cplx [geometry] => AA [geometry] + PLA2_slash_PLA2_minus_Ca_star_ [geometry]
   rate = k3 * PLA2_slash_PLA2_minus_Ca_star__slash_kenz_slash_kenz_cplx
   with k3 = 5.4e-12 litre second^-1
82. PLA2_slash_PIP2_minus_PLA2_star__slash_kenz_1: PLA2_slash_APC [geometry] + PLA2_slash_PIP2_minus_PLA2_star_ [geometry] <=> PLA2_slash_PIP2_minus_PLA2_star__slash_kenz_slash_kenz_cplx [geometry]
   rate = k1 * PLA2_slash_APC * PLA2_slash_PIP2_minus_PLA2_star_ - k2 * PLA2_slash_PIP2_minus_PLA2_star__slash_kenz_slash_kenz_cplx
   with k1 = 2.76e-12 litre^2 10^-6 mole^-1 second^-1, k2 = 4.416e-11 litre second^-1
   Based on Leslie and Channon 1990 BBA 1045:261.
83. PLA2_slash_PIP2_minus_PLA2_star__slash_kenz_2: PLA2_slash_PIP2_minus_PLA2_star__slash_kenz_slash_kenz_cplx [geometry] => AA [geometry] + PLA2_slash_PIP2_minus_PLA2_star_ [geometry]
   rate = k3 * PLA2_slash_PIP2_minus_PLA2_star__slash_kenz_slash_kenz_cplx
   with k3 = 1.104e-11 litre second^-1
84. PLA2_slash_PIP2_minus_Ca_minus_PLA2_star__slash_kenz_1: PLA2_slash_APC [geometry] + PLA2_slash_PIP2_minus_Ca_minus_PLA2_star_ [geometry] <=> PLA2_slash_PIP2_minus_Ca_minus_PLA2_star__slash_kenz_slash_kenz_cplx [geometry]
   rate = k1 * PLA2_slash_APC * PLA2_slash_PIP2_minus_Ca_minus_PLA2_star_ - k2 * PLA2_slash_PIP2_minus_Ca_minus_PLA2_star__slash_kenz_slash_kenz_cplx
   with k1 = 9e-12 litre^2 10^-6 mole^-1 second^-1, k2 = 1.44e-10 litre second^-1
   Based on AA generation by different stimuli according to Leslie and Channon 1990 BBA 1045:261
85. PLA2_slash_PIP2_minus_Ca_minus_PLA2_star__slash_kenz_2: PLA2_slash_PIP2_minus_Ca_minus_PLA2_star__slash_kenz_slash_kenz_cplx [geometry] => AA [geometry] + PLA2_slash_PIP2_minus_Ca_minus_PLA2_star_ [geometry]
   rate = k3 * PLA2_slash_PIP2_minus_Ca_minus_PLA2_star__slash_kenz_slash_kenz_cplx
   with k3 = 3.6e-11 litre second^-1
86. PLA2_slash_DAG_minus_Ca_minus_PLA2_star__slash_kenz_1: PLA2_slash_APC [geometry] + PLA2_slash_DAG_minus_Ca_minus_PLA2_star_ [geometry] <=> PLA2_slash_DAG_minus_Ca_minus_PLA2_star__slash_kenz_slash_kenz_cplx [geometry]
   rate = k1 * PLA2_slash_APC * PLA2_slash_DAG_minus_Ca_minus_PLA2_star_ - k2 * PLA2_slash_DAG_minus_Ca_minus_PLA2_star__slash_kenz_slash_kenz_cplx
   with k1 = 1.5e-11 litre^2 10^-6 mole^-1 second^-1, k2 = 2.4e-10 litre second^-1
   Based on Leslie and Channon 1990 BBA 1045:261.
87. PLA2_slash_DAG_minus_Ca_minus_PLA2_star__slash_kenz_2: PLA2_slash_DAG_minus_Ca_minus_PLA2_star__slash_kenz_slash_kenz_cplx [geometry] => AA [geometry] + PLA2_slash_DAG_minus_Ca_minus_PLA2_star_ [geometry]
   rate = k3 * PLA2_slash_DAG_minus_Ca_minus_PLA2_star__slash_kenz_slash_kenz_cplx
   with k3 = 6e-11 litre second^-1
88. PLA2_slash_PLA2_star__minus_Ca_slash_kenz_1: PLA2_slash_APC [geometry] + PLA2_slash_PLA2_star__minus_Ca [geometry] <=> PLA2_slash_PLA2_star__minus_Ca_slash_kenz_slash_kenz_cplx [geometry]
   rate = k1 * PLA2_slash_APC * PLA2_slash_PLA2_star__minus_Ca - k2 * PLA2_slash_PLA2_star__minus_Ca_slash_kenz_slash_kenz_cplx
   with k1 = 3e-11 litre^2 10^-6 mole^-1 second^-1, k2 = 4.8e-10 litre second^-1
   This form should be 3 to 6 times as fast as the Ca-only form, from Lin et al 1993 Cell 269-278 Nemenoff et al 1993 JBC 268:1960 Several forms contribute to the Ca-stimulated form, so this rate has to be a factor larger than their total contribution. I assign Vmax as the scale factor here because there is lots of APC substrate, so all the PLA2 complex enzymes are limited primarily by Vmax.
89. PLA2_slash_PLA2_star__minus_Ca_slash_kenz_2: PLA2_slash_PLA2_star__minus_Ca_slash_kenz_slash_kenz_cplx [geometry] => AA [geometry] + PLA2_slash_PLA2_star__minus_Ca [geometry]
   rate = k3 * PLA2_slash_PLA2_star__minus_Ca_slash_kenz_slash_kenz_cplx
   with k3 = 1.2e-10 litre second^-1
90. Ras_slash_GEF_star__slash_GEF_star__minus_act_minus_ras_1: Ras_slash_GDP_minus_Ras [geometry] + Ras_slash_GEF_star_ [geometry] <=> Ras_slash_GEF_star__slash_GEF_star__minus_act_minus_ras_slash_GEF_star__minus_act_minus_ras_cplx [geometry]
   rate = k1 * Ras_slash_GDP_minus_Ras * Ras_slash_GEF_star_ - k2 * Ras_slash_GEF_star__slash_GEF_star__minus_act_minus_ras_slash_GEF_star__minus_act_minus_ras_cplx
   with k1 = 1.98e-13 litre^2 10^-6 mole^-1 second^-1, k2 = 8e-14 litre second^-1
   Kinetics from Orita et al JBC 268(34):25542-25546. Note that the Vmax is slow, but it does match the slow GTP hydrolysis rates.
91. Ras_slash_GEF_star__slash_GEF_star__minus_act_minus_ras_2: Ras_slash_GEF_star__slash_GEF_star__minus_act_minus_ras_slash_GEF_star__minus_act_minus_ras_cplx [geometry] => Ras_slash_GTP_minus_Ras [geometry] + Ras_slash_GEF_star_ [geometry]
   rate = k3 * Ras_slash_GEF_star__slash_GEF_star__minus_act_minus_ras_slash_GEF_star__minus_act_minus_ras_cplx
   with k3 = 2e-14 litre second^-1
92. Ras_slash_GAP_slash_GAP_minus_inact_minus_ras_1: Ras_slash_GTP_minus_Ras [geometry] + Ras_slash_GAP [geometry] <=> Ras_slash_GAP_slash_GAP_minus_inact_minus_ras_slash_GAP_minus_inact_minus_ras_cplx [geometry]
   rate = k1 * Ras_slash_GTP_minus_Ras * Ras_slash_GAP - k2 * Ras_slash_GAP_slash_GAP_minus_inact_minus_ras_slash_GAP_minus_inact_minus_ras_cplx
   with k1 = 9.996e-10 litre^2 10^-6 mole^-1 second^-1, k2 = 1e-09 litre second^-1
   From Eccleston et al JBC 268(36)pp27012-19 get Kd < 2uM, kcat - 10/sec From Martin et al Cell 63 843-849 1990 get Kd ~ 250 nM, kcat = 20/min I will go with the Eccleston figures as there are good error bars (10%). The two sets of values are reasonably close. k1 = 1.666e-3/sec, k2 = 1000/sec, k3 = 10/sec (note k3 is rate-limiting) This is one of the rare cases where we have direct info on the k3 being rate-limiting. Hence the ratio I use for the k2:k3 rates is 100 rather than the usual 4.
93. Ras_slash_GAP_slash_GAP_minus_inact_minus_ras_2: Ras_slash_GAP_slash_GAP_minus_inact_minus_ras_slash_GAP_minus_inact_minus_ras_cplx [geometry] => Ras_slash_GDP_minus_Ras [geometry] + Ras_slash_GAP [geometry]
   rate = k3 * Ras_slash_GAP_slash_GAP_minus_inact_minus_ras_slash_GAP_minus_inact_minus_ras_cplx
   with k3 = 1e-11 litre second^-1
94. PDGFR_slash_L_dot_PDGFR_slash_phosph_Shc_1: PDGFR_slash_SHC [geometry] + PDGFR_slash_L_dot_PDGFR [geometry] <=> PDGFR_slash_L_dot_PDGFR_slash_phosph_Shc_slash_phosph_Shc_cplx [geometry]
   rate = k1 * PDGFR_slash_SHC * PDGFR_slash_L_dot_PDGFR - k2 * PDGFR_slash_L_dot_PDGFR_slash_phosph_Shc_slash_phosph_Shc_cplx
   with k1 = 3e-13 litre^2 10^-6 mole^-1 second^-1, k2 = 2e-13 litre second^-1
   Rates from Okada et al JBC 270:35 pp 20737 1995 Km = 0.70 to 0.85 uM, Vmax = 4.4 to 5.0 pmol/min. Unfortunately the amount of enzyme is not known, the prep is only partially purified. Tau phosph is max within 30 sec, falls back within 20 min. Ref: Sasaoka et al JBC 269:51 32621 1994. Use k3 = 0.1 based on this tau. 27 Apr 2001: Lowered k3 to 0.05 to fix conc-effect of SHC phosph by PDGF. This gives results for downstream effects in agreement with other papers, e.g., the Brondello papers.
95. PDGFR_slash_L_dot_PDGFR_slash_phosph_Shc_2: PDGFR_slash_L_dot_PDGFR_slash_phosph_Shc_slash_phosph_Shc_cplx [geometry] => PDGFR_slash_SHC_star_ [geometry] + PDGFR_slash_L_dot_PDGFR [geometry]
   rate = k3 * PDGFR_slash_L_dot_PDGFR_slash_phosph_Shc_slash_phosph_Shc_cplx
   with k3 = 5e-14 litre second^-1
96. MKP_minus_2_slash_MKP2_minus_tyr_minus_deph_1: MAPK_slash_MAPK_minus_tyr [geometry] + MKP_minus_2 [geometry] <=> MKP_minus_2_slash_MKP2_minus_tyr_minus_deph_slash_MKP2_minus_tyr_minus_deph_cplx [geometry]
   rate = k1 * MAPK_slash_MAPK_minus_tyr * MKP_minus_2 - k2 * MKP_minus_2_slash_MKP2_minus_tyr_minus_deph_slash_MKP2_minus_tyr_minus_deph_cplx
   with k1 = 7.5e-11 litre^2 10^-6 mole^-1 second^-1, k2 = 4e-12 litre second^-1
   22 Apr 2001: Based on MKP1 parms. The original kinetics have been modified to obey the k2 = 4 * k3 rule, while keeping kcat and Km fixed. The only constraining data point is the time course of MAPK dephosphorylation, which this model satisfies. The rates are treated as the same as for MKP-1, based on Chu et al 1995 JBC 271(11):6497-6501
97. MKP_minus_2_slash_MKP2_minus_tyr_minus_deph_2: MKP_minus_2_slash_MKP2_minus_tyr_minus_deph_slash_MKP2_minus_tyr_minus_deph_cplx [geometry] => MAPK_slash_MAPK [geometry] + MKP_minus_2 [geometry]
   rate = k3 * MKP_minus_2_slash_MKP2_minus_tyr_minus_deph_slash_MKP2_minus_tyr_minus_deph_cplx
   with k3 = 1e-12 litre second^-1
98. MKP_minus_2_slash_MKP2_minus_thr_minus_deph_1: MAPK_star_ [geometry] + MKP_minus_2 [geometry] <=> MKP_minus_2_slash_MKP2_minus_thr_minus_deph_slash_MKP2_minus_thr_minus_deph_cplx [geometry]
   rate = k1 * MAPK_star_ * MKP_minus_2 - k2 * MKP_minus_2_slash_MKP2_minus_thr_minus_deph_slash_MKP2_minus_thr_minus_deph_cplx
   with k1 = 7.5e-11 litre^2 10^-6 mole^-1 second^-1, k2 = 4e-12 litre second^-1
   See MKP2-tyr-deph
99. MKP_minus_2_slash_MKP2_minus_thr_minus_deph_2: MKP_minus_2_slash_MKP2_minus_thr_minus_deph_slash_MKP2_minus_thr_minus_deph_cplx [geometry] => MAPK_slash_MAPK_minus_tyr [geometry] + MKP_minus_2 [geometry]
   rate = k3 * MKP_minus_2_slash_MKP2_minus_thr_minus_deph_slash_MKP2_minus_thr_minus_deph_cplx
   with k3 = 1e-12 litre second^-1

Rules and equations
- PKC_minus_active = PKC_slash_PKC_minus_DAG_minus_AA_star_ + PKC_slash_PKC_minus_Ca_minus_memb_star_ + PKC_slash_PKC_minus_Ca_minus_AA_star_ + PKC_slash_PKC_minus_DAG_minus_memb_star_ + PKC_slash_PKC_minus_basal_star_ + PKC_slash_PKC_minus_AA_star_ - (PKC_minus_active_slash_PKC_minus_act_minus_raf_slash_PKC_minus_act_minus_raf_cplx + PKC_minus_active_slash_PKC_minus_inact_minus_GAP_slash_PKC_minus_inact_minus_GAP_cplx + PKC_minus_active_slash_PKC_minus_act_minus_GEF_slash_PKC_minus_act_minus_GEF_cplx)
- tot_MKP1 = MKP_minus_1 + MAPK_slash_MKP_minus_1_minus_ser359_star_ + MAPK_slash_MKP_minus_1_star__star_
- tot_MAPK = MAPK_star_ + MAPK_slash_nuc_MAPK_star_ * 120000 / 600000